# hsa-miR-6719-3p

Organism: Mus musculus
Source: miRTarBase
Content: experimentally tested microRNA to target interactions; genes are those of the organism named

Weak evidence from HITS-CLIP聽, PMID 24038734 (1):
- Rab1a (RAB1A, member RAS oncogene family)
